A KEGG ortholog group

Functional classification:
  KEGG Orthology (KO) > Not Included in Pathway or Brite > Unclassified: metabolism > Enzymes with EC numbers
  Enzymes > 1. Oxidoreductases > 1.17  Acting on CH or CH2 groups > 1.17.99  With unknown physiological acceptors > 1.17.99.8  this ortholog

The ortholog described above: limonene dehydrogenase
KEGG ortholog K24122
Symbol: ctmAB
EC: 1.17.99.8

Cross-references:
  COG: COG1233

References:
  Petasch J et al. The oxygen-independent metabolism of cyclic monoterpenes in Castellaniella defragrans 65Phen. BMC Microbiol 14:164 (2014) doi:10.1186/1471-2180-14-164
  Puentes-Cala E et al. Limonene dehydrogenase hydroxylates the allylic methyl group of cyclic monoterpenes in the anaerobic terpene degradation by Castellaniella defragrans. J Biol Chem 293:9520-9529 (2018) doi:10.1074/jbc.RA117.001557
